Reactions and enzymes of one metabolic pathway
1. 2-oxobutyrate + CoA + NAD+ = propanoyl-CoA + CO2 + NADH + H+
   enzyme: pyruvate dehydrogenase system (EC 1.2.1.104); branched-chain alpha-keto acid dehydrogenase system (EC 1.2.1.25); 3-methyl-2-oxobutanoate dehydrogenase (2-methylpropanoyl-transferring) (EC 1.2.4.4) [Homo sapiens BCKDHA, BCKDHB; Mus musculus Bckdha, Bckdhb; Arabidopsis thaliana At1g21400, At5g09300, BCDH BETA1, DIN4; Bacillus subtilis subsp. subtilis str. 168 bfmBAA, bfmBAB]
   note: natural substrates
   ids: MetaCyc RXN-7790; SABIO-RK 12886; BRENDA BS451467
Gene names in square brackets are Swiss-Prot proteins with that EC number.

Pathway: 2-oxobutanoate degradation I (MetaCyc pathway; reactions matched in BKMS-react)